Reaction class: C1b-C8x:*-*:C1b+C8y-C8x+C8y; C1b-C8x:*-*:C1b+N1a-C8x+N5x; C8x-C8y:*-C8y:C8y+N4x-C8y+N4x; N1a-N5x:*-C8y:C1b-C8x
KEGG reaction class RC02175 (atom-type changes at the reaction centre, the different atoms and the matched atoms)

## Substrate-product pairs
* Tryptamine / Harman

## Reactions
* Tryptamine <=> Harman (R08482)

## Pathways
* Indole alkaloid biosynthesis (rn00901)
